Cerotoyl-ACPs (cpd26686) in ModelSEED biochemistry

formula C40H76N3O9PR2S, charge 0; SMILES *[NH2+][C@@H](COP(=O)([O-])OCC(C)(C)[C@@H](O)C(=O)NCCC(=O)NCCSC(=O)CCCCCCCCCCCCCCCCCCCCCCCCC)C(*)=O

Synonyms: a cerotoyl-[acp]

MetaCyc Cerotoyl-ACPs

Formed in:
- NADH + H+ + Trans-D2-hexacos-2-enoyl-ACPs <=> NAD + Cerotoyl-ACPs (rxn20833, EC 2.3.1.-)
Consumed in:
- CoA + Cerotoyl-ACPs <=> ACP + cerotoyl-CoA (rxn26676, EC 2.3.1.-)